MNXR151288: alpha-galactosidase

Reaction: D-galactose (MNXM1108176) + H(+) (MNXM1) + 4-nitrophenol (MNXM526) = 4-nitrophenyl alpha-D-galactoside (MNXM14780) + H2O (WATER)
Mass and charge balanced.
Compounds:
- D-galactose (MNXM1108176; chebi:4139), C6H12O6, charge 0, SMILES OC[C@H]1OC(O)[C@H](O)[C@@H](O)[C@H]1O
- H(+) (MNXM1; mnx:PROTON), H, charge 1, SMILES [H+]
- 4-nitrophenol (MNXM526; chebi:57917), C6H4NO3, charge -1, SMILES O=[N+]([O-])C1=CC=C([O-])C=C1
- 4-nitrophenyl alpha-D-galactoside (MNXM14780; chebi:546840), C12H15NO8, charge 0, SMILES O=[N+]([O-])C1=CC=C(O[C@H]2O[C@H](CO)[C@H](O)[C@H](O)[C@H]2O)C=C1
- H2O (WATER; mnx:WATER), H2O, charge 0, SMILES [H]O[H]
EC numbers: 3.2.1.22 (alpha-galactosidase)

The same reaction in each source database:
- MetaCyc RXN-17830: 4-nitrophenyl-alpha-D-galactopyranoside + H2O => D-galactopyranose + 4-nitrophenol + H+
- ModelSEED rxn46518: H2O + 4-nitrophenyl-alpha-D-galactopyranoside = Galactose + PNP
